Herbicides
Danio rerio, Comparative Toxicogenomics Database, MeSH D006540

Herbicides results in increased expression of mRNA:
- acta1a, aifm4, arrdc3b, cbr1l, ctslb, dhrs13l1, ethe1, fah, gadd45ba, gclc, gsr, gstp1.2, gstp1.1, h1-10, he1.2, hgd, htatip2, keap1b, lamp2, nfkbiaa, nupr1b, pir, prdx1, s100z, selenow2b, serpinh1b, sesn2, sult6b1, tcima, tpmt.2, ugt1ab (PMID 29458080)

Herbicides results in decreased expression of mRNA:
- fkbp5 (PMID 29458080)
